Gorasp2 (MGI:MGI:2135962)
GO-CAM causal activity model. Organism: Mus musculus.

Annotated activities:
- Gorasp2 has no recorded molecular function [no data found: GO_REF:0000015]
Other statements:
- Gorasp2 (located in Golgi apparatus) [sequence orthology: GO_REF:0000008]